Pathway figure: TRK-Fused Gene (TFG), a protein involved in protein secretion pathways, is an essential component of the antiviral innate immune response
Paper: TRK-Fused Gene (TFG), a protein involved in protein secretion pathways, is an essential component of the antiviral innate immune response. Kashif Aziz Khan, et al. PLoS Pathog. 2021 Jan;17(1):e1009111. PMC7790228, Fig 11
Text mining of the figure suggests these Homo sapiens genes: CHAD, MAVS, RHEB, TRAF3, TBK1, TFG, MTOR, IRF3, 107966124

Caption: The ER-to-Golgi vesicular transport system serves as an organizing membrane-rich platform allowing the organization of RLR-dependent antiviral innate immunity. TFG is involved in optimizing COPII assembly at the ERES and disassembly at the ER/ERGIC interface (pink vesicles located between the RER and ERGIC). TFG thereby enables an efficient export of proteins from the ER to other organelles. Possibly through its ability to self-associate and to generate larger polymers, TFG also allows the proper positioning of essential effectors (TRAF3, TBK1) with MAVS onto an interface between mitochondria and ER-related membranes where they can functionally interact upon viral infection. These signaling events result in the phosphorylation of IRF3, its dimerization and nuclear translocation where it rapidly induces the transcription of type I IFN genes and a subset of ISGs. TFG also allows the positioning of mTOR with TRAF3-TBK1 complexes resulting in mTORC1 signaling pathway activation. The translation of a subset of ISGs mRNA is also under the control of mTORC1 pathway, which is regulated, at least in part, by TBK1. SER: smooth endoplasmic reticulum, RER: rough endoplasmic reticulum. The model was created using Servier Medical Art templates (www.servier.com) licensed under a CC BY 3.0 license (https://creativecommons.org/licenses/by/3.0/).
